A KEGG ortholog group

Pathways:
- Ribosome biogenesis in eukaryotes (map03008)
- Spinocerebellar ataxia (map05017)

Diseases:
- Spinocerebellar ataxia (SCA) (H00063)

Functional classification:
- KEGG Orthology (KO) > Brite Hierarchies > Protein families: genetic information processing > Ribosome biogenesis
- Ribosome biogenesis > Eukaryotic type > Sno RNPs > Box C/D snoRNPs
- Ribosome biogenesis > Prokaryotic type > Sno RNPs > Box C/D snoRNPs

The ortholog described above: nucleolar protein 56
KEGG ortholog K14564
Symbol: NOP56

Genes in model organisms:
- Homo sapiens (human): NOP56
- Mus musculus (house mouse): Nop56
- Drosophila melanogaster (fruit fly): Nop56
- Caenorhabditis elegans (nematode): nol-56
- Saccharomyces cerevisiae (budding yeast): NOP56
- Arabidopsis thaliana (thale cress): NOP56, AT3G12860
- Rattus norvegicus (rat): Nop56
- Danio rerio (zebrafish): nop56
- Schizosaccharomyces pombe (fission yeast): nop56
- Oryza sativa japonica (Japanese rice): 4332851

Cross-references:
- COG: COG1498

References:
- Grandi P et al. 90S pre-ribosomes include the 35S pre-rRNA, the U3 snoRNP, and 40S subunit processing factors but predominantly lack 60S synthesis factors. Mol Cell 10:105-15 (2002) doi:10.1016/S1097-2765(02)00579-8
- Gautier T et al. Nucleolar KKE/D repeat proteins Nop56p and Nop58p interact with Nop1p and are required for ribosome biogenesis. Mol Cell Biol 17:7088-98 (1997) PMID:9372940
